UDP-N-acetyl-alpha-D-glucosamine biosynthesis in Rhodococcus jostii (strain RHA1)

Class: Nucleotide-sugar biosynthesis

Sub-pathway: N-acetyl-alpha-D-glucosamine 1-phosphate from alpha-D-glucosamine 6-phosphate (route II)
Step 2 of 2: Bifunctional protein GlmU, gene glmU (RHA1_ro05724), UniProt Q0S4N3, EC 2.7.7.23, 2.3.1.157
  alpha-D-glucosamine 1-phosphate + acetyl-CoA = N-acetyl-alpha-D-glucosamine 1-phosphate + CoA + H(+) [RHEA:13725]
  N-acetyl-alpha-D-glucosamine 1-phosphate + UTP + H(+) = UDP-N-acetyl-alpha-D-glucosamine + diphosphate [RHEA:13509]
  Cofactors: Mg(2+)
  Location: Cytoplasm
  Evidence for the pathway: by sequence model

Sub-pathway: UDP-N-acetyl-alpha-D-glucosamine from N-acetyl-alpha-D-glucosamine 1-phosphate
Step 1 of 1: Bifunctional protein GlmU, gene glmU (RHA1_ro05724), UniProt Q0S4N3, EC 2.7.7.23, 2.3.1.157
  alpha-D-glucosamine 1-phosphate + acetyl-CoA = N-acetyl-alpha-D-glucosamine 1-phosphate + CoA + H(+) [RHEA:13725]
  N-acetyl-alpha-D-glucosamine 1-phosphate + UTP + H(+) = UDP-N-acetyl-alpha-D-glucosamine + diphosphate [RHEA:13509]
  Cofactors: Mg(2+)
  Location: Cytoplasm
  Function: Catalyzes the last two sequential reactions in the de novo biosynthetic pathway for UDP-N-acetylglucosamine (UDP-GlcNAc). The C-terminal domain catalyzes the transfer of acetyl group from acetyl coenzyme A to glucosamine-1-phosphate (GlcN-1-P) to produce N-acetylglucosamine-1-phosphate (GlcNAc-1-P), which is converted into UDP-GlcNAc by the transfer of uridine 5-monophosphate (from uridine 5-triphosphate), a reaction catalyzed by the N-terminal domain.
  Evidence for the pathway: by sequence model
